Organism: Mus musculus
Source: miRTarBase
Content: experimentally tested microRNA to target interactions; genes are those of the organism named

Weak evidence from HITS-CLIP聽, PMID 24038734 (1):
Plcg2

microRNA: hsa-miR-6890-5p
